RHEA:87971: dalbergiodin + ATP + H2O = dalbergiodin 7-O-phosphate + AMP + phosphate + H(+)

Left side:
- dalbergiodin [dalbergiodin(2−)]: CHEBI:747520; formula C15H8O6, charge -2
- ATP [ATP(4−)]: CHEBI:30616; formula C10H12N5O13P3, charge -4; SMILES Nc1ncnc2c1ncn2[C@@H]1O[C@H](COP(=O)([O-])OP(=O)([O-])OP(=O)([O-])[O-])[C@@H](O)[C@H]1O
- H2O [water]: CHEBI:15377; formula H2O, charge 0; SMILES O
Right side:
- dalbergiodin 7-O-phosphate [dalbergiodin 7-O-phosphate(3-)]: CHEBI:747521; formula C15H8O9P, charge -3
- AMP [adenosine 5'-monophosphate(2−)]: CHEBI:456215; formula C10H12N5O7P, charge -2; SMILES Nc1ncnc2c1ncn2[C@@H]1O[C@H](COP(=O)([O-])[O-])[C@@H](O)[C@H]1O
- phosphate [hydrogenphosphate]: CHEBI:43474; formula HO4P, charge -2; SMILES O=P([O-])([O-])O
- H(+) [hydron]: CHEBI:15378; formula H, charge 1; SMILES [H+]
Status: approved, chemically balanced.
Comment: Published in: Hsu, C., Tsai, H.Y., Chen, S.D., Chang, C.F. and Su, N.W. Molecular insights into a promiscuous dikinase catalyzing monophosphorylation of structurally diverse natural polyphenols. ACS Catalysis 15 (2025) 13179–13191. DOI:10.1021/acscatal.5c03147
